Organism: Synechocystis sp. (strain ATCC 27184 / PCC 6803 / Kazusa)

Sub-pathway: sn-glycerol 3-phosphate from glycerol
Step 1 of 1: Glycerol kinase, gene glpK (slr1672), UniProt P74260, EC 2.7.1.30
  glycerol + ATP = sn-glycerol 3-phosphate + ADP + H(+) [RHEA:21644]
  Regulation: Inhibited by fructose 1,6-bisphosphate (FBP).
  Function: Key enzyme in the regulation of glycerol uptake and metabolism. Catalyzes the phosphorylation of glycerol to yield sn-glycerol 3-phosphate.
  Evidence for the pathway: by sequence model

Pathway: glycerol degradation via glycerol kinase pathway (polyol metabolism) in Synechocystis sp. (strain ATCC 27184 / PCC 6803 / Kazusa).
